EC 2.3.1.30: serine O-acetyltransferase (BRENDA) (part 4 of 6)
Reaction: acetyl-CoA + L-serine = CoA + O-acetyl-L-serine

Expression:
- the isozyme expression of VvSERAT1-1 is not affected by sufate depletion; Vitis vinifera [Tavares 2015]
- the isozyme expression of VvSERAT2-2 is not affected by sufate depletion; Vitis vinifera [Tavares 2015]
- the isozyme expression of VvSERAT3-1 is not affected by sufate depletion; Vitis vinifera [Tavares 2015]
- down-regulated (T-DNA insertion mutants lead to complete expression disruption of the respective enzyme genes and decreases in O-acetyl serine and cysteine contents in leaves and roots (cytosolic enzyme and double mutant), a significant gamma-glutamylcysteine decrease in double mutant leaves and cytosolic enzyme mutant roots, a reduction of glutathione content in cytosolic enzyme mutant roots, and sulfate reduction in cytosolic enzyme mutant leaves); Arabidopsis thaliana [Krueger 2009]
- down-regulated (T-DNA insertion mutants lead to complete expression disruption of the respective enzyme genes and decreases in O-acetyl serine and cysteine contents in leaves and roots (double mutant), a significant gamma-glutamylcysteine decrease in double mutant leaves, and sulfide reduction in plastidic enzyme mutant leaves); Arabidopsis thaliana [Krueger 2009]
- up-regulated (isoform-specific induction of VvSERAT2-1 in leaves upon drought,whereas highlight- or temperature-stress hardly trigger VvSERAT2-1 transcription. Prolonged sulfate depletion, which is accompanied with decreased cysteine levels, causes 3.9-4.5fold increase of VvSERAT2-1 mRNA steady state levels at day five and seven, respectively); Vitis vinifera [Tavares 2015]

Localisation:
- isozyme subcellular localization and expression analysis; Vitis vinifera [Tavares 2015]
- chloroplast; Arabidopsis thaliana, Solanum tuberosum, Spinacia oleracea, Citrullus lanatus subsp. vulgaris, Allium tuberosum, Allium cepa, Noccaea goesingensis [Droux 1998, Harms 2000, Noji 2001, Noji 2002, McManus 2005, Freeman 2005]
- chloroplast (10% of total activity); Pisum sativum [Ruffet 1995]
- chloroplast (VvSERAT2-1, mainly); Vitis vinifera [Tavares 2015]
- chloroplast (chloroplast isozyme, gene cmSAT); Cyanidioschyzon merolae [Toda 1998]
- chloroplast (isozyme SAT-p, stroma); Arabidopsis thaliana [Noji 1998]
- chloroplast (located on the surface or in the intermembrane space of chloroplasts); Glycine max [Liu 2006]
- chloroplast (stroma); Spinacia oleracea [Ruffet 1994]
- cytosol; Spinacia oleracea, Citrullus lanatus subsp. vulgaris, Allium tuberosum, Arabidopsis thaliana, Pisum sativum, Glycine max, Noccaea goesingensis, Vitis vinifera [Noji 2001, Noji 2002, Kawashima 2005, Droux 2003, Chronis 2004, Freeman 2005, Watanabe 2008, Tavares 2015]
- cytosol (14% of total activity); Pisum sativum [Ruffet 1995]
- cytosol (AtSAT1 protein lacks a transit peptide); Arabidopsis thaliana [Xiang 2018]
- cytosol (SERAT1.1); Arabidopsis thaliana [Krueger 2009]
- cytosol (cytosolic SATase Serat1,1); Arabidopsis thaliana [Noji 2006]
- cytosol (immunofluorescence imaging with antiserum against recombinant protein, and indirectly deduced from missing N-terminal transit peptide); Entamoeba histolytica [Hussain 2009]
- cytosol (immunofluorescence imaging with antiserum against recombined protein, and indirectly deduced from missing N-terminal transit peptide); Entamoeba histolytica [Hussain 2009]
- cytosol (isozyme SAT-c); Arabidopsis thaliana [Noji 1998, Noji 2002]
- cytosol (isozyme VvSERAT1-1); Vitis vinifera [Tavares 2015]
- cytosol (isozyme VvSERAT3-1); Vitis vinifera [Tavares 2015]
- cytosol (small amount of enzyme); Cyanidioschyzon merolae [Toda 1998]
- mitochondrion; Citrullus lanatus subsp. vulgaris, Allium tuberosum, Pisum sativum, Noccaea goesingensis, Arabidopsis thaliana [Noji 2002, Droux 2003, Freeman 2005, Watanabe 2008, Haas 2008]
- mitochondrion (76% of total activity); Pisum sativum [Ruffet 1995]
- mitochondrion (between one-third and two-third of the activity); Phaseolus vulgaris [Smith 1972]
- mitochondrion (compartment with largest serine acetyltransferase activity of total serine acetyltransferase activity independent of cytosolic serine acetyltransferase activity); Arabidopsis thaliana [Krueger 2009]
- mitochondrion (compartment with largest serine acetyltransferase activity of total serine acetyltransferase activity independent of plastidic serine acetyltransferase); Arabidopsis thaliana [Krueger 2009]
- mitochondrion (isozyme SAT-m, matrix); Arabidopsis thaliana [Noji 1998, Noji 2002]
- mitochondrion (isozyme VvSERAT2-2, mainly); Vitis vinifera [Tavares 2015]
- mitochondrion (mitochondrial SATase Serat2,2); Arabidopsis thaliana [Noji 2006]
- plastid; Arabidopsis thaliana [Kumaran 2007, Watanabe 2008]
- plastid (SERAT2.1); Arabidopsis thaliana [Krueger 2009]
- protoplast; Pisum sativum [Ruffet 1995]

Source tissue:
- accumulation in etiolated plants; Citrullus lanatus subsp. vulgaris [Saito 1995]
- culture condition:dark-grown plant (SATase isoform genes, Serat1,1 is highly expressed both in root and in dark-grown plant); Arabidopsis thaliana [Noji 2006]
- hypocotyl; Citrullus lanatus subsp. vulgaris [Saito 1995]
- kernel; Zea mays [Xiang 2018]
- leaf; Phaseolus vulgaris, Brassica rapa subsp. chinensis, Spinacia oleracea, Pisum sativum, Solanum tuberosum, Arabidopsis thaliana, Zea mays [Smith 1972, Nakamura 1988, Ruffet 1994, Ruffet 1995, Harms 2000, Droux 2003, Krueger 2009, Xiang 2018]
- leaf (3-week-old rosette leaves. High level of expression for Serat1,1); Arabidopsis thaliana [Noji 2006]
- leaf (3-week-old rosette leaves. High level of expression of Serat2,1); Arabidopsis thaliana [Noji 2006]
- leaf (3-week-old rosette leaves. High level of expression of Serat2,2); Arabidopsis thaliana [Noji 2006]
- leaf (3-week-old rosette leaves. The expression of Serat3,1 is low); Arabidopsis thaliana [Noji 2006]
- leaf (3-week-old rosette leaves. The expression of Serat3,2 is low); Arabidopsis thaliana [Noji 2006]
- leaf (SAT-c, SAT-m, SAT-p); Arabidopsis thaliana [Noji 1998]
- leaf (SAT1 gene); Arabidopsis thaliana [Murillo 1996]
- leaf (SAT1 gene is induced in leaf tissue in response ti low S-supply); Allium cepa [McManus 2005]
- leaf (SAT1-6 gene, major part); Arabidopsis thaliana [Murillo 1996]
- leaf (low-abundance enzyme); Glycine max [Chronis 2004]
- mycelium; Fusarium graminearum [Fu 2014]
- root; Arabidopsis thaliana [Krueger 2009]
- root (SAT1 gene); Arabidopsis thaliana [Murillo 1996]
- root (SAT1-6 gene, minor part); Arabidopsis thaliana [Murillo 1996]
- root (SATase isoform gene Serat1,1 is highly expressed both in root and in dark-grown plant); Arabidopsis thaliana [Noji 2006]
- seed (low-abundance enzyme); Glycine max [Chronis 2004]
- seedling; Phaseolus vulgaris, Glycine max [Smith 1971, Smith 1972, Chronis 2004]
- seedling (green and etiolated); Spinacia oleracea [Noji 2001]
- seedling (hypocotyl of etiolated seedlings); Citrullus lanatus subsp. vulgaris [Saito 1995]
- Vero cell (C-1008 cell line); Mus musculus [Agarwal 2008]

Post-translational modification:
- phosphoprotein (phosphoryletd in vivo. Phosphorylated on Ser378 by calcium-dependent protein kinase. Phosphorylation renders the enzyme insensitive to feedback inhibition by cysteine. H2O2-induced increase in the activity of GmSerat2,1 contributes to the oxidative stress response in soybean. Phosphorylation does not affect the stability); Glycine max [Liu 2006]

Variants:
- CysE mutants show strongly reduced enzyme activity; Salmonella enterica subsp. enterica serovar Typhimurium [Kredich 1966]
- SAT of transgenic Arabidopsis plants overexpressing the point-mutated watermelon gene are not inhibited by L-cysteine, regardless if the recombinant enzyme is targeted to the chloroplast or expressed in the cytosol; Arabidopsis thaliana, Citrullus lanatus subsp. vulgaris [Noji 2002]
- Sat3 expression is down-regulated by artificial micro RNA (amiRNA) expression against Sat3. Reduction of RNA levels, protein contents, SAT enzymatic activity and phenotype strongly correlate in independent amiSAT3 lines and cause significantly retarded growth. Expression of the other four Sat genes in Arabidopsis genome are not affected. Application of radiolabeled serine to leaf pieces reveales severely reduced incorporation rates into cysteine and even into glutathione. Steady-state levels of O-acetylserine are 4fold reduced; Arabidopsis thaliana [Haas 2008]
- T-DNA insertion mutants lead to complete disruption of the respective enzyme genes, mutants for cytosolic (csat) and plastidic (psat) enzyme isoforms, and double mutants (dmsat) of the 2 isoforms by crossing; Arabidopsis thaliana [Krueger 2009]
- a mutant with a C terminus of EhSAT1 mutated to DWSI (4 amino acids changed) inhibits EhOASS efficiently; Entamoeba histolytica [Kumar 2011]
- construction of deletion mutants lacking 10 to 25 amino acid residues at the C-terminal end, deletions alter the sensitivity against L-cysteine inhibition and the interaction with O-acetylserine (thiol) lyase, overview, DELTAC30 mutant is inactive; Escherichia coli [Mino 2000]
- construction of transgenic plants by introduction of Escherichia coli cysE gene, targeted into the chloroplasts by fusing a signal sequence of rubisco from Arabidopsis thaliana, crude Solanum tuberosum leaf extract show 20fold higher enzyme activity; Solanum tuberosum [Harms 2000]
- e cysteine and cystine production level of mutants; Escherichia coli [Takagi 1999]
- generation of a MSMEG_5947 knockout mutant strain through homologous recombination, the mutant strain grows slowlier than the wild-type strain, and the lack of the CysE protein causes drastic morphological changes, overview; Mycolicibacterium smegmatis [Qiu 2014]
- overexpression of Arabidopsis thaliana AtSAT1 in maize under control of the leaf bundle sheath cell-specific rbcS1 promoter to determine the impact on seed storage protein expression. The transgenic events exhibit up to 12fold higher SAT activity without negative impact on growth. S-assimilation is increased in the leaves of SAT overexpressing plants, followed by higher levels of storage protein mRNA and storage proteins, particularly the 10-kDa D-zein, during endosperm development. This zein is known to impact the level of Met stored in kernels. The elite event with the highest expression of AtSAT1 shows 1.40fold increase in kernel Met. Efficacy of increasing maize nutritional value by SAT overexpression without apparent yield loss. Maternal overexpression of SAT in vegetative tissues is necessary for high-Met zein accumulation. Moreover, SAT overcomes the shortage of S-amino acids that limits the expression and accumulation of high-Met zeins during kernel development. Mature kernels of AtSAT1 overexpressing maize show changes in zein expression profile. The measured enzyme activity is a combination of endogenous SAT and that derived from expression of AtSAT1; Zea mays [Xiang 2018]
- single and multiple knockout mutants of all five Arabidopsis SERAT gene family members are analyzed: all five quadruple mutants with a single gene survived, with three mutants show dwarfism and the quintuple mutant lacking all SERAT genes is embryo-lethal. Thus, all five isoforms show functional redundancy in vivo; Arabidopsis thaliana [Watanabe 2008]
- the thermodynamics of formation of a complex of Arabidopsis thaliana O-acetylserine sulfhydrylase and the C-terminal ligand of AtSAT (C10 peptide) as a function of temperature and salt concentration using fluorescence spectroscopy and isothermal titration calorimetry is analysed. Results show that the C-terminus of AtSAT provides the major contribution to the total binding energy in the plant cysteine synthase complex. The C10 peptide binds to the O-acetylserine sulfhydrylase homodimer in a 2:1 complex. Interaction between AtOASS and the C10 peptide is tight (Kd: 5-100 nM) over a range of temperatures (10-35°C) and NaCl concentrations (0.02-1.3 M); Arabidopsis thaliana [Kumaran 2007]
- the transgenic events in Zea mays leaves exhibit up to 12fold higher SAT activity without negative impact on growth. S-assimilation is increased in the leaves of SAT overexpressing plants, followed by higher levels of storage protein mRNA and storage proteins, particularly the 10-kDa D-zein, during endosperm development. This zein is known to impact the level of Met stored in kernels. The elite event with the highest expression of AtSAT1 shows 1.40fold increase in kernel Met; Arabidopsis thaliana [Xiang 2018]
- transformation via Agrobacterium tumefaciens, transgenic Nicotiana tabacum plants overexpressing recombinant Arabidopsis thaliana SAT A isozyme, expression with and without mitochondrial transit peptide; Nicotiana tabacum [Wirtz 2003]
- transgenic Arabidopsis plants expressing recombinant wild-type SATase are inhibited by L-cysteine; Arabidopsis thaliana, Citrullus lanatus subsp. vulgaris [Noji 2002]
- transgenic Ipomoea aquatica plants, which simultaneously express serine acetyltransferase and cysteine synthase are analyzed with respect to effect of cadmium on their physiological and biochemical features. Upon hydroponical cultivation in the presence of 200 microM cadmium for 7 days, two transgenic lines (SR1 and SR2) accumulated 2- to 4fold higher levels of cysteine and glutathione than the wild-type plants. Exposition to 100 microM cadmium for 30 days results in death or greatly retarded growth of wild-type and transgenic SR2 plant, whereas transgenic SR1 exhibited a 1.7fold increase in total biomass in comparison with the initial weight at day-0 of cadmium treatment; Ipomoea aquatica [Moontongchoon 2008]
- A94T (activity is 160.2% of wild-type value, Ki for L-Cys is 5.7fold higher than wild-type value); Escherichia coli [Kai 2006]
- biotechnology (5fold increase of O-acetylserine concentration and 26fold increase compared to controls of free cystein in transgenic developing narrow leaf lupin embryos (Lupinus angustifolius) without effect on free methionine levels in developing embryos or total cysteine and methionine concentrations in mature seeds); Arabidopsis thaliana [Tabe 2010]
- D139N (Km (mM): 0.12 (acetyl-CoA), 160 (L-serine)); Haemophilus influenzae [Guan 2008]
- D29A (site-directed mutagenesis, the mutant shows reduced activity compared to wild-type); Staphylococcus aureus [Chen 2019]
- D67A (site-directed mutagenesis, the mutant shows 9.79% activity compared to wild-type enzyme); Mycobacterium tuberculosis [Qiu 2017]
- D94A (site-directed mutagenesis, the mutant shows reduced activity compared to wild-type); Staphylococcus aureus [Chen 2019]
- del266T-273I (no complex formation with O-acetylserine sulfhydrylase A); Escherichia coli [Zhao 2006]
- del268E-273I (no complex formation with O-acetylserine sulfhydrylase A); Escherichia coli [Zhao 2006]
- del270G-273I (no complex formation with O-acetylserine sulfhydrylase A); Escherichia coli [Zhao 2006]
- delI273 (no complex formation with O-acetylserine sulfhydrylase A); Escherichia coli [Zhao 2006]
- delI273I/delG272 (no complex formation with O-acetylserine sulfhydrylase A); Escherichia coli [Zhao 2006]
- DELTA1-127 (truncated variant of in which the first amino acids are deleted, systematically renders insoluble protein); Leishmania major [Marciano 2010]
- DELTA1-67 (truncated variant of in which the first amino acids are deleted, systematically renders insoluble protein); Leishmania major [Marciano 2010]
- E166G/M201V (random PCR mutagenesis, cysE mutant, more insensitive to inhibition by L-cysteine than the wild-type, reduced enzyme activity); Escherichia coli [Takagi 1999]
- E278L (site-directed mutagenesis, about 1.7fold more sensitive to inhibition by L-cysteine); Citrullus lanatus subsp. vulgaris [Inoue 1999, Noji 2002]
- E282A (site-directed mutagenesis in C-terminal hexapeptide-repeat domain, enhanced activity, complementation of inactivated Escherichia coli mutant); Arabidopsis thaliana [Wirtz 2001]
- F285Y (site-directed mutagenesis, about 1.7fold less sensitive to inhibition by L-cysteine); Citrullus lanatus subsp. vulgaris [Inoue 1999, Noji 2002]
- G277C (site-directed mutagenesis, about 27fold less sensitive to inhibition by L-cysteine); Citrullus lanatus subsp. vulgaris [Inoue 1999, Noji 2002]
- G354A (site-directed mutagenesis in C-terminal hexapeptide-repeat domain, reduced activity, partial complementation of inactivated Escherichia coli mutant); Arabidopsis thaliana [Wirtz 2001]
- G52A (site-directed mutagenesis, no activity with L-serine, but with L-homoserine); Streptomyces lavendulae [Oda 2013]
- G52A/P55G (site-directed mutagenesis, no activity with L-serine, but with L-homoserine); Streptomyces lavendulae [Oda 2013]
- generation of three deletion mutants of FgSAT, DELTAFgSAT-1, -2 and -18, using a gene replacement strategy. The three mutants show no recognizable phenotypic changes on potato dextrose agar medium, but exhibit a very weak growth on fructose gelatin agar medium containing sulfate as sole sulfur source. Supplementation of O-acetylserine, cysteine, or methionine, but not serine, rescues the defect of mycelial growth in FgSAT deletion mutants. The three mutants have a decrease in conidiation in mung bean liquid, but not in carboxymethyl cellulose. The mutant virulence, deoxynivalenol production and fungicide sensitivity is not altered compared to the wild-type. Real-time PCR assays detect an increase in expression levels of cysteine synthase (FgOAS), cystathionine gamma-synthase (FgCGS), cystathionine beta-lyase (FgCBL) genes involved in the alternative pathway in FgSAT deletion mutants, suggesting that the alternative pathway in Fusarium graminearum is present and can operate. Phenotype, overview Fusarium graminearum; Fusarium graminearum [Fu 2014]
- H117A (site-directed mutagenesis, the mutant shows 20.82% activity compared to wild-type enzyme); Mycobacterium tuberculosis [Qiu 2017]
- H154N (Km (mM): 0.21 (acetyl-CoA), 0.6 (L-serine)); Haemophilus influenzae [Guan 2008]
- H154N/H189N (Km (mM): 0.24 (acetyl-CoA), 27 (L-serine)); Haemophilus influenzae [Guan 2008]
- H189N (Km (mM): 32 (L-serine)); Haemophilus influenzae [Guan 2008]
- H208S (site-directed mutagenesis, a combination of comparative modeling, multiple molecular dynamics simulations and free energy calculation studies, the mutant shows a loss of cysteine inhibition by 64% compared to wild-type isozyme SAT1); Entamoeba histolytica [Kumar 2013]
- H282Q (site-directed mutagenesis, about 3.5fold less sensitive to inhibition by L-cysteine); Citrullus lanatus subsp. vulgaris [Inoue 1999, Noji 2002]
- H309A (site-directed mutagenesis in C-terminal hexapeptide-repeat domain, strongly reduced activity); Arabidopsis thaliana [Wirtz 2001]
- H327A (site-directed mutagenesis in C-terminal hexapeptide-repeat domain, nearly no activity); Arabidopsis thaliana [Wirtz 2001]
- H82A (site-directed mutagenesis, the mutant shows 14.31% activity compared to wild-type enzyme); Mycobacterium tuberculosis [Qiu 2017]
- H95A (site-directed mutagenesis, the mutant shows reduced activity compared to wild-type); Staphylococcus aureus [Chen 2019]
- I273A (no complex formation with O-acetylserine sulfhydrylase A); Escherichia coli [Zhao 2006]
- I273E (no complex formation with O-acetylserine sulfhydrylase A); Escherichia coli [Zhao 2006]
- K128A (site-directed mutagenesis, the mutant shows reduced activity compared to wild-type); Staphylococcus aureus [Chen 2019]
- M201R (random PCR mutagenesis, cysE mutant, more insensitive to inhibition by L-cysteine than the wild-type, reduced enzyme activity); Escherichia coli [Takagi 1999]
- M201T (random PCR mutagenesis, cysE mutant, more insensitive to inhibition by L-cysteine than the wild-type, reduced enzyme activity); Escherichia coli [Takagi 1999]
- M256A (random PCR mutagenesis, cysE mutant, more insensitive to inhibition by L-cysteine than the wild-type, reduced enzyme activity); Escherichia coli [Takagi 1999]
- M256I (Ki for L-Cys is 24fold higher than wild-type value); Escherichia coli [Kai 2006]
- M280I (site-directed mutagenesis, insensitive to inhibition by L-cysteine); Citrullus lanatus subsp. vulgaris [Inoue 1999]
- N148A (site-directed mutagenesis, the mutant shows reduced activity compared to wild-type); Staphylococcus aureus [Chen 2019]
- N51K/R91H/H233Y (random PCR mutagenesis, cysE mutant, more insensitive to inhibition by L-cysteine than the wild-type, reduced enzyme activity); Escherichia coli [Takagi 1999]
- P252R (random PCR mutagenesis, cysE mutant, more insensitive to inhibition by L-cysteine than the wild-type, reduced enzyme activity); Escherichia coli [Takagi 1999]
- P55G (site-directed mutagenesis, increased activity with L-serine and with L-homoserine compared to the wild-type enzyme); Streptomyces lavendulae [Oda 2013]
- R129A (site-directed mutagenesis, soluble Asp29Ala fails to be expressed); Staphylococcus aureus [Chen 2019]
- R89H/T90V/P93A/A94T (activity is 113.1% of wild-type value, Ki for L-Cys is 658fold higher than wild-type value); Escherichia coli [Kai 2006]
- R89P (activity is 95.2% of wild-type value, Ki for L-Cys is 700fold higher than wild-type value); Escherichia coli [Kai 2006]
- R89S/T90L (activity is 72.6% of wild-type value, Ki for L-Cys is 25fold higher than wild-type value); Escherichia coli [Kai 2006]
- R99T/T90R (activity is 65.5% of wild-type value, Ki for L-Cys is 7.5fold higher than wild-type value); Escherichia coli [Kai 2006]
- S208H (naturally occuring polymorphism and site-directed mutagenesis, a combination of comparative modeling, multiple molecular dynamics simulations and free energy calculation studies shows a difference in binding energies of wild-type isozyme SAT3 and of a S208H-SAT3 mutant for cysteine. The mutant shows a gain of cysteine inhibition by 36% and the IC50 of 3.5 mM, while the wild-type isozyme is almosst insensitive); Entamoeba histolytica [Kumar 2013]
- S253L (random PCR mutagenesis, cysE mutant, more insensitive to inhibition by L-cysteine than the wild-type, reduced enzyme activity); Escherichia coli [Takagi 1999]
- S279T (site-directed mutagenesis, as sensitive to inhibition by L-cysteine as the wild-type); Citrullus lanatus subsp. vulgaris [Inoue 1999, Noji 2002]
- T167K (random PCR mutagenesis, cysE mutant, more insensitive to inhibition by L-cysteine than the wild-type, reduced enzyme activity); Escherichia coli [Takagi 1999]
- V353E (mutant enzyme does not bind O-acetylserine (thiol) lyase); Arabidopsis thaliana, Salmonella enterica subsp. enterica serovar Typhimurium [Wirtz 2001]
- V353E (site-directed mutagenesis in C-terminal hexapeptide-repeat domain, nearly no activity); Arabidopsis thaliana [Wirtz 2001]
- V353E (strain BB1); Salmonella enterica subsp. enterica serovar Typhimurium [Wirtz 2001]
- V95G/D96G (activity is 85.7% of wild-type value, Ki for L-Cys is 190fold higher than wild-type value); Escherichia coli [Kai 2006]
- V95L/D96P (activity is 87.5% of wild-type value, Ki for L-Cys is 850fold higher than wild-type value); Escherichia coli [Kai 2006]
- V95R/D96P (activity is 42.5% of wild-type value, Ki for L-Cys is 1583fold higher than wild-type value); Escherichia coli [Kai 2006]

References:
[Kredich 1966] Kredich, N.M.; Tomkins, G.M. The enzymic synthesis of L-cysteine in Escherichia coli and Salmonella typhimurium (1966), J. Biol. Chem., 241, 4955-4965.
[Smith 1971] Smith, I.K.; Thompson, J.F. Purification and characterization of L-serine transacetylase and O-acetyl-L-serine sulfhydrylase from kidney bean seedlings (Phaseolus vulgaris) (1971), Biochim. Biophys. Acta, 227, 288-295.
[Smith 1972] Smith, I.K. Studies of L-cysteine biosynthetic enzymes in Phaseolus vulgaris L. (1972), Plant Physiol., 50, 477-479.
[Nakamura 1988] Nakamura, K.; Hayama, A.; Masada, M.; Fukushima, K.; Tamura, G. Purification and some properties of plant serine acetyltransferase (1988), Plant Cell Physiol., 29, 689-693.
[Ruffet 1994] Ruffet, M.L.; Droux, M.; Douce, R. Purification and kinetic properties of serine acetyltransferase free of O-acetylserine(thiol)lyase from spinach chloroplasts (1994), Plant Physiol., 104, 597-604.
[Saito 1995] Saito, K.; Yokoyama, H.; Noji, M.; Murakoshi, I. Molecular cloning and characterization of a plant serine acetyltransferase playing a regulatory role in cysteine biosynthesis from watermelon (1995), J. Biol. Chem., 270, 16321-16326.
[Murillo 1996] Murillo, M.; Fogilia, R.; Diller, A.; Lee, S.; Leustek, T. Serine acetyltransferase from Arabidopsis thaliana can functionally complement the cysteine requirement of a cysE mutant strain of Escherichia coli (1996), Cell. Mol. Biol. Res., 41, 425-433.
[Ruffet 1995] Ruffet, M.L.; Lebrun, M.; Droux, M.; Douce, R. Subcellular distribution of serine acetyltransferase from Pisum sativum and characterization of an Arabidopsis thaliana putative cytosolic isoform (1995), Eur. J. Biochem., 227, 500-509.
[Noji 1998] Noji, M.; Inoue, K.; Kimura, N.; Gouda, A.; Saito, K. Isoform-dependent differences in feedback regulation and subcellular localization of serine acetyltransferase involved in cysteine biosynthesis from Arabidopsis thaliana (1998), J. Biol. Chem., 273, 32739-32745.
[Droux 1998] Droux, M.; Ruffet, M.L.; Douce, R.; Job, D. Interactions between serine acetyltransferase and O-acetylserine (thiol) lyase in higher plants. Structural and kinetic properties of the free and bound enzymes (1998), Eur. J. Biochem., 255, 235-245.
[Toda 1998] Toda, K.; Takano, H.; Miyagishima, S.y.; Kuroiwa, H.; Kuroiwa, T. Characterization of a chloroplast isoform of serine acetyltransferase from the thermo-acidiphilic red alga Cyanidioschyzon merolae (1998), Biochim. Biophys. Acta, 1403, 72-84.
[Inoue 1999] Inoue, K.; Noji, M.; Saito, K. Determination of the sites required for the allosteric inhibition of serine acetyltransferase by L-cysteine in plants (1999), Eur. J. Biochem., 266, 220-227.
[Takagi 1999] Takagi, H.; Kobayashi, C.; Kobayashi, S.I.; Nakamori, S. PCR random mutagenesis into Escherichia coli serine acetyltransferase: isolation of the mutant enzymes that cause overproduction of L-cysteine and L-cystine due to the desensitization to feedback inhibition (1999), FEBS Lett., 452, 323-327.
[Harms 2000] Harms, K.; Von Ballmoos, P.; Brunold, C.; Hofgen, R.; Hesse, H. Expression of a bacterial serine acetyltransferase in transgenic potato plants leads to increased levels of cysteine and glutathione (2000), Plant J., 22, 335-343.
[Noji 2001] Noji, M.; Takagi, Y.; Kimura, N.; Inoue, K.; Saito, M.; Horikoshi, M.; Saito, F.; Takahashi, H.; Saito, K. Serine acetyltransferase involved in cysteine biosynthesis from spinach: molecular cloning, characterization and expression analysis of cDNA encoding a plastidic isoform (2001), Plant Cell Physiol., 42, 627-634.
[Wirtz 2001] Wirtz, M.; Berkowitz, O.; Droux, M.; Hell, R. The cysteine synthase complex from plants: mitochondrial serine acetyltransferase from Arabidopsis thaliana carries a bifunctional domain for catalysis and protein-protein interaction (2001), Eur. J. Biochem., 268, 686-693.
[Noji 2002] Noji, M.; Saito, K. Molecular and biochemical analysis of serine acetyltransferase and cysteine synthase towards sulfur metabolic engineering in plants (2002), Amino Acids, 22, 231-243.
[Wirtz 2003] Wirtz, M.; Hell, R. Production of cysteine for bacterial and plant biotechnology: Application of cysteine feedback-insensitive isoforms of serine acetyltransferase (2003), Amino Acids, 24, 195-203.
[Mino 2000] Mino, K.; Hiraoka, K.; Imamura, K.; Sakiyama, T.; Eisaki, N.; Matsuyama, A.; Nakanishi, K. Characteristics of serine acetyltransferase from Escherichia coli deleting different lengths of amino acid residues from the C-terminus (2000), Biosci. Biotechnol. Biochem., 64, 1874-1880.
[McManus 2005] McManus, M.T.; Leung, S.; Lambert, A.; Scott, R.W.; Pither-Joyce, M.; Chen, B.; McCallum, J. Molecular and biochemical characterisation of a serine acetyltransferase of onion, Allium cepa (L.) (2005), Phytochemistry, 66, 1407-1416.
[Kawashima 2005] Kawashima, C.G.; Berkowitz, O.; Hell, R.; Noji, M.; Saito, K. Characterization and expression analysis of a serine acetyltransferase gene family involved in a key step of the sulfur assimilation pathway in Arabidopsis (2005), Plant Physiol., 137, 220-230.
[Droux 2003] Droux, M. Plant serine acetyltransferase: new insights for regulation of sulphur metabolism in plant cells (2003), Plant Physiol. Biochem., 41, 619-627.
[Chronis 2004] Chronis, D.; Krishnan, H.B. Sulfur assimilation in soybean (Glycine max [L.] Merr.): molecular cloning and characterization of a cytosolic isoform of serine acetyltransferase (2004), Planta, 218, 417-426.
[Noji 2006] Noji, M.; Goulart Kawashima, C.; Obayashi, T.; Saito, K. In silico assessment of gene function involved in cysteine biosynthesis in Arabidopsis: expression analysis of multiple isoforms of serine acetyltransferase (2006), Amino Acids, 30, 163-171.
[Freeman 2005] Freeman, J.L.; Persans, M.W.; Nieman, K.; Salt, D.E. Nickel and cobalt resistance engineered in Escherichia coli by overexpression of serine acetyltransferase from the nickel hyperaccumulator plant Thlaspi goesingense (2005), Appl. Environ. Microbiol., 71, 8627-8633.
[Zhao 2006] Zhao, C.; Moriga, Y.; Feng, B.; Kumada, Y.; Imanaka, H.; Imamura, K.; Nakanishi, K. On the interaction site of serine acetyltransferase in the cysteine synthase complex from Escherichia coli (2006), Biochem. Biophys. Res. Commun., 341, 911-916.
[Kumaran 2007] Kumaran, S.; Jez, J.M. Thermodynamics of the interaction between O-acetylserine sulfhydrylase and the C-terminus of serine acetyltransferase (2007), Biochemistry, 46, 5586-5594.
[Liu 2006] Liu, F.; Yoo, B.C.; Lee, J.Y.; Pan, W.; Harmon, A.C. Calcium-regulated phosphorylation of soybean serine acetyltransferase in response to oxidative stress (2006), J. Biol. Chem., 281, 27405-27415.
[Kai 2006] Kai, Y.; Kashiwagi, T.; Ishikawa, K.; Ziyatdinov, M.K.; Redkina, E.I.; Kiriukhin, M.Y.; Gusyatiner, M.M.; Kobayashi, S.; Takagi, H.; Suzuki, E. Engineering of Escherichia coli L-serine O-acetyltransferase on the basis of crystal structure: desensitization to feedback inhibition by L-cysteine (2006), Protein Eng. Des. Sel., 19, 163-167.
[Guan 2008] Guan, R.; Roderick, S.L.; Huang, B.; Cook, P.F. Roles of histidines 154 and 189 and aspartate 139 in the active site of serine acetyltransferase from Haemophilus influenzae (2008), Biochemistry, 47, 6322-6328.
[Moontongchoon 2008] Moontongchoon, P.; Chadchawan, S.; Leepipatpiboon, N.; Akaracharanya, A.; Shinmyo, A.; Sano, H. Cadmium-tolerance of transgenic Ipomoea aquatica expressing serine acetyltransferase and cysteine synthase (2008), Plant Biotechnol., 25, 201-203.
[Watanabe 2008] Watanabe, M.; Mochida, K.; Kato, T.; Tabata, S.; Yoshimoto, N.; Noji, M.; Saito, K. Comparative Genomics and Reverse Genetics Analysis Reveal Indispensable Functions of the Serine Acetyltransferase Gene Family in Arabidopsis (2008), Plant Cell, 20, 2484-2496.
[Haas 2008] Haas, F.H.; Heeg, C.; Queiroz, R.; Bauer, A.; Wirtz, M.; Hell, R. Mitochondrial serine acetyltransferase functions as pacemaker of cysteine synthesis in plant cells (2008), Plant Physiol., 148, 1055-1067.
[Agarwal 2008] Agarwal, S.; Jain, R.; Bhattacharya, A.; Azam, A. Inhibitors of Escherichia coli serine acetyltransferase block proliferation of Entamoeba histolytica trophozoites (2008), Int. J. Parasitol., 38, 137-141.
[Tabe 2010] Tabe, L.; Wirtz, M.; Molvig, L.; Droux, M.; Hell, R. Overexpression of serine acetlytransferase produced large increases in O-acetylserine and free cysteine in developing seeds of a grain legume (2010), J. Exp. Bot., 61, 721-733.
[Hussain 2009] Hussain, S.; Ali, V.; Jeelani, G.; Nozaki, T. Isoform-dependent feedback regulation of serine O-acetyltransferase isoenzymes involved in L-cysteine biosynthesis of Entamoeba histolytica (2009), Mol. Biochem. Parasitol., 163, 39-47.
[Krueger 2009] Krueger, S.; Niehl, A.; Lopez Martin, M.C.; Steinhauser, D.; Donath, A.; Hildebrandt, T.; Romero, L.C.; Hoefgen, R.; Gotor, C.; Hesse, H. Analysis of cytosolic and plastidic serine acetyltransferase mutants and subcellular metabolite distributions suggests interplay of the cellular compartments for cysteine biosynthesis in Arabidopsis (2009), Plant Cell Environ., 32, 349-367.
[Kumar 2011] Kumar, S.; Raj, I.; Nagpal, I.; Subbarao, N.; Gourinath, S. Structural and biochemical studies of serine acetyltransferase reveal why the parasite Entamoeba histolytica cannot form a cysteine synthase complex (2011), J. Biol. Chem., 286, 12533-12541.
[Marciano 2010] Marciano, D.; Santana, M.; Mantilla, B.S.; Silber, A.M.; Marino-Buslje, C.; Nowicki, C. Biochemical characterization of serine acetyltransferase and cysteine desulfhydrase from Leishmania major (2010), Mol. Biochem. Parasitol., 173, 170-174.
[Tavares 2015] Tavares, S.; Wirtz, M.; Beier, M.P.; Bogs, J.; Hell, R.; Amancio, S. Characterization of the serine acetyltransferase gene family of Vitis vinifera uncovers differences in regulation of OAS synthesis in woody plants (2015), Front. Plant Sci., 6, 74.
[Oda 2013] Oda, K.; Matoba, Y.; Kumagai, T.; Noda, M.; Sugiyama, M. Crystallographic study to determine the substrate specificity of an L-serine-acetylating enzyme found in the D-cycloserine biosynthetic pathway (2013), J. Bacteriol., 195, 1741-1749.
[Qiu 2014] Qiu, J.; Ma, Y.; Owusu, L.; Jiang, T.; Xin, Y. Functional analysis of serine acetyltransferase from Mycobacterium smegmatis (2014), J. Basic Microbiol., 54, 670-677.
[Kumar 2013] Kumar, S.; Mazumder, M.; Dharavath, S.; Gourinath, S. Single residue mutation in active site of serine acetyltransferase isoform 3 from Entamoeba histolytica assists in partial regaining of feedback inhibition by cysteine (2013), PLoS ONE, 8, e55932.
[Fu 2014] Fu, J.; Zhang, X.; Chen, X.; Yin, Y.; Ma, Z. Serine O-acetyltransferase is important, but not essential for cysteine-methionine synthesis in Fusarium graminearum (2014), World J. Microbiol. Biotechnol., 30, 1219-1228.
[Chen 2019] Chen, C.; Yan, Q.; Tao, M.; Shi, H.; Han, X.; Jia, L.; Huang, Y.; Zhao, L.; Wang, C.; Ma, X.; Ma, Y. Characterization of serine acetyltransferase (CysE) from methicillin-resistant Staphylococcus aureus and inhibitory effect of two natural products on CysE (2019), Microb. Pathog., 131, 218-226 .
[Qiu 2017] Qiu, J.; Zang, S.; Ma, Y.; Owusu, L.; Zhou, L.; Jiang, T.; Xin, Y. Homology modeling and identification of amino acids involved in the catalytic process of Mycobacterium tuberculosis serine acetyltransferase (2017), Mol. Med. Rep., 15, 1343-1347 .
[Xiang 2018] Xiang, X.; Wu, Y.; Planta, J.; Messing, J.; Leustek, T. Overexpression of serine acetyltransferase in maize leaves increases seed-specific methionine-rich zeins (2018), Plant Biotechnol. J., 16, 1057-1067 .